# CARM1
Organism: Homo sapiens
Modification: methylation
Protein name: Histone-arginine methyltransferase CARM1

Substrates and sites (the sources may list a subunit or partner of the modifying enzyme):
- CREBBP: Arg742 [HPRD; PMID 12374746]
- ELAVL1: Arg217 [HPRD, dbPTM; PMID 12237300]
- ELAVL4: Arg243 [dbPTM; PMID 16508003]
- EP300: Arg580 [dbPTM; PMID 11701890]; Arg604 [dbPTM; PMID 11701890]; Arg2142 [dbPTM; PMID 15731352]
- H3-3B: Arg18 [dbPTM; PMID 15345777, 15471871, 16497732]
- H3C13: Arg18 [dbPTM; PMID 15345777, 15471871, 16497732]
- H3C3: Arg18 [dbPTM; PMID 15345777, 15471871, 16497732]
- PABPC1: Arg455 [HPRD; PMID 11850402]; Arg460 [HPRD; PMID 11850402]
- POLR2A: Arg1810 [dbPTM; PMID 21454787]
- RUNX1: Arg223 [SIGNOR; PMID 24332853]
- SMARCC1: Arg1064 [SIGNOR; PMID 24434208]